Reaction: H2O + Succinyl-RRYIKASEPPV-NH2 <-> SEPPV-NH2 + Succinyl-RRYIKA (SABIO-RK)

Human herpesvirus 6: Serine endopeptidases (EC 3.4.21).
  Succinyl-RRYIKASEPPV-NH2 + H2O => SEPPV-NH2 + Succinyl-RRYIKA; recombinant; pH 8.5, 37 °C; Km(Succinyl-RRYIKASEPPV-NH2) 0.0004 M, kcat/Km(Succinyl-RRYIKASEPPV-NH2) 416.7 M^-1 s^-1, kcat 0.1667 s^-1
  H2O + Succinyl-RRYIKASEPPV-NH2 => Succinyl-RRYIKA + SEPPV-NH2; recombinant; pH 8.5, 21 °C; Km(Succinyl-RRYIKASEPPV-NH2) 0.002 M, kcat/Km(Succinyl-RRYIKASEPPV-NH2) 100 M^-1 s^-1, kcat 0.2167 s^-1
Human herpesvirus 6: Serine endopeptidases (EC 3.4.21). Source: Autoprocessing and peptide substrates for human herpesvirus 6 proteinase (PMID 9756878).
  Succinyl-RRYIKASEPPV-NH2 + H2O => Succinyl-RRYIKA + SEPPV-NH2; recombinant; pH 8.5, 21 °C; Km(Succinyl-RRYIKASEPPV-NH2) 0.00025 M, kcat/Km(Succinyl-RRYIKASEPPV-NH2) 466.7 M^-1 s^-1, kcat 0.1167 s^-1
  Succinyl-RRYIKASEPPV-NH2 + H2O => SEPPV-NH2 + Succinyl-RRYIKA; recombinant; pH 8.5, 37 °C; kcat/Km(Succinyl-RRYIKASEPPV-NH2) 166.7 M^-1 s^-1, kcat 0.4667 s^-1, Km(Succinyl-RRYIKASEPPV-NH2) 0.0028 M
  Succinyl-RRYIKASEPPV-NH2 + H2O => SEPPV-NH2 + Succinyl-RRYIKA; recombinant; pH 8.5, 21 °C; kcat/Km(Succinyl-RRYIKASEPPV-NH2) 466.7 M^-1 s^-1, kcat 0.1167 s^-1, Km(Succinyl-RRYIKASEPPV-NH2) 0.00025 M